A biosynthetic gene cluster
Organism: Pseudomonas entomophila 4A7 (NCBI taxon 312306)
Biosynthetic class: NRPS, Type I
Locus: JAAMQI010000003.1, positions 66644-96157. Evidence linking the locus to the compound: Correlation of genomic and metabolomic data [doi:10.1128/msystems.00988-22]
Annotation: completeness complete, quality high, entry pending.

Genes, in cluster order
- G7Z99_03330 (MBA1188072.1; 259 aa, - strand): helix-turn-helix transcriptional regulator
- G7Z99_03335 (MBA1188073.1; 3166 aa, + strand): amino acid adenylation domain-containing protein. predicted role: biosynthetic; domain order Condensation_Starter - AMP-binding - PCP - Condensation_Dual - AMP-binding - PCP - Condensation_Dual - AMP-binding - PCP
- G7Z99_03340 (MBA1188074.1; 5921 aa, + strand): amino acid adenylation domain-containing protein. predicted role: biosynthetic; domain order Condensation_Dual - AMP-binding - PCP - Condensation_LCL - AMP-binding - PCP - Condensation_Dual - AMP-binding - PCP - Condensation_LCL - AMP-binding - PCP - Condensation_Dual - AMP-binding - PCP - Thioesterase
- G7Z99_03345 (MBA1188075.1; 258 aa, - strand): helix-turn-helix transcriptional regulator

References: doi:10.1128/msystems.00988-22

This cluster makes cichofactin B (MIBiG BGC0002890).

Compounds
- cichofactin B: C57H104N10O13, 1137.5160 Da; class Lipopeptide; SMILES CCCCCCCCCC(CC(=O)N[C@@H](CC(C)C)C(=O)N[C@@H](CC(C)C)C(=O)N[C@@H](CCC(=O)N)C(=O)N[C@@H](CC(C)C)C(=O)N[C@@H](CCC(=O)N)C(=O)N[C@@H](C(C)C)C(=O)N[C@@H](CC(C)C)C(=O)N[C@@H](CC(C)C)C(=O)O)O; structure evidence: NMR [doi:10.1128/msystems.00988-22]; database ids npatlas:NPA020362